Organism: Oncidium hybrid cultivar (Orchid)

Member: Lycopene epsilon cyclase, chloroplastic, gene LCY-E, UniProt D9IL24, EC 5.5.1.18
  a carotenoid psi-end derivative = a carotenoid epsilon-end derivative [RHEA:55616]
  Location: Plastid, chloroplast membrane; Multi-pass membrane protein
  Evidence for the pathway: curator inference

Pathway: alpha-zeacarotene biosynthesis (carotenoid biosynthesis) in Oncidium hybrid cultivar (Orchid).
